One subsystem of OptFlux repository model Arabidopsis_core_model, a genome-scale metabolic model of Arabidopsis thaliana: 1 reaction and 1 gene.

1. AGN dehydrogenase, EC 1.3.1.78
   NADP+ + Arogenate => NADPH + CO2, carbon dioxide + Tyrosine  (chloroplast)
   Genes: AT1G15710

Subsystem: tyrosine synthesis